One subsystem of Recon3D flux-consistent model, a genome-scale metabolic model of Homo sapiens, version 3.01: 47 reactions and 13 genes.

reaction | equation | compartment | EC | gene rule | PMID
UDP-GlcNac:Betagal Beta-1, 3-N-Acetylglucosaminyltransferase 5 | Galactosyl Glucosyl Ceramide + Uridine-5'-Diphosphate-N-Acetyl-Alpha-D-Glucosamine → H+ + Uridine Diphosphate + Lactotriaosylceramide | Golgi apparatus | - | B3GNT5 | -
Beta Galactosyltransferase | Uridine-5'-Diphosphate-D-Galactose + Lactotriaosylceramide → H+ + Uridine Diphosphate + D-Glucosylceramide | Golgi apparatus | 2.4.1.86 | - | -
Galactoside 2-Alpha-L-Fucosyltransferase 1 | D-Glucosylceramide + Guanosine-5'-Diphosphate-L-Fucose → H+ + Type Ih Glycolipid + GDP | Golgi apparatus | 2.4.1.69 | FUT1 | 2118655
Abo Blood Group (Transferase A, Alpha 1-3-N-Acetylgalactosaminyltransferase | Type Ih Glycolipid + Uridine-5'-Diphosphate-N-Acetyl-D-Galactosamine → H+ + Uridine Diphosphate + Type Ia Glycolipid | Golgi apparatus | 2.6.1.39 | ABO | 11421346, 12198488, 2121736
Fucosyltransferase 3 (Galactoside 3 (4)-L-Fucosyltransferase, Lewis Blood Group Included) 1 | Type Ia Glycolipid + Guanosine-5'-Diphosphate-L-Fucose → H+ + GDP + (Gal)2 (GalNac)1 (Glc)1 (GlcNac)1 (LFuc)2 (Cer)1 | Golgi apparatus | 2.4.1.65 | FUT3 | 12424536, 12493760, 1977660
Abo Blood Group (Transferase A, Alpha 1-3-N-Acetylgalactosaminyltransferase | Uridine-5'-Diphosphate-D-Galactose + Type Ih Glycolipid → H+ + Uridine Diphosphate + Gal-Alpha1->3(Fuc-Alpha1->2)Gal-Beta1->3GlcNac-Beta1->3LacCer | Golgi apparatus | - | ABO | 11421346, 12198488, 2121736
Fucosyltransferase 3 (Galactoside 3 (4)-L-Fucosyltransferase, Lewis Blood Group Included) 1 | Gal-Alpha1->3(Fuc-Alpha1->2)Gal-Beta1->3GlcNac-Beta1->3LacCer + Guanosine-5'-Diphosphate-L-Fucose → H+ + GDP + (Gal)3 (Glc)1 (GlcNac)1 (LFuc)2 (Cer)1 | Golgi apparatus | 2.4.1.65 | FUT3 | 12424536, 12493760, 1977660
Fucosyltransferase 3 (Galactoside 3 (4)-L-Fucosyltransferase, Lewis Blood Group Included) 1 | Type Ih Glycolipid + Guanosine-5'-Diphosphate-L-Fucose → H+ + GDP + Leb Glycolipid | Golgi apparatus | 2.4.1.65 | FUT3 | 12424536, 12493760, 1977660
3-Galactosyl-N-Acetylglucosaminide 4-Alpha-L-Fucosyltransferase | Type Ih Glycolipid + Guanosine-5'-Diphosphate-L-Fucose → GDP + Lea Glycolipid | Golgi apparatus | 2.4.1.65 | FUT5 or FUT6 or FUT3 | -
St3 Beta-Galactoside Alpha-2, 3-Sialyltransferase 3 | D-Glucosylceramide + Cytidine-5'-Monophosphate-N-Acetyl-Beta-Neuraminate → H+ + Cytidine 5'-Monophosphate + (Gal)3 (Glc)1 (GlcNac)1 (Cer)1 | Golgi apparatus | 2.4.99.6 | ST3GAL3 or ST3GAL3 or ST3GAL3 or ST3GAL3 or ST3GAL3 or ST3GAL3 or ST3GAL3 or ST3GAL3 or ST3GAL3 or ST3GAL3 or ST3GAL3 | 8333853
Fucosyltransferase 3 (Galactoside 3 (4)-L-Fucosyltransferase, Lewis Blood Group Included) 1 | Guanosine-5'-Diphosphate-L-Fucose + (Gal)3 (Glc)1 (GlcNac)1 (Cer)1 → H+ + GDP + Iv3-A-Neu5Ac,Iii4-A-Fuc-Lc4Cer | Golgi apparatus | 2.4.1.65 | FUT3 | 12424536, 12493760, 1977660
UDP-GlcNac:Betagal Beta-1, 3-N-Acetylglucosaminyltransferase 3, Golgi Apparatus | Uridine-5'-Diphosphate-D-Galactose + Lactotriaosylceramide → H+ + Uridine Diphosphate + Lactoneotetraosylceramide | Golgi apparatus | - | B3GNT3 | 10072769
UDP-GlcNac:Betagal Beta-1, 3-N-Acetylglucosaminyltransferase 1 | Uridine-5'-Diphosphate-N-Acetyl-Alpha-D-Glucosamine + Lactoneotetraosylceramide → H+ + Uridine Diphosphate + N-Acetyl-D-Glucosaminyl-1,3-Beta-D-Galactosyl-1,4-N-Acetyl-Beta-D-Glucosaminyl-1,3-Beta-D-Galactosyl-1,4-Beta-D-Glucosylceramide | Golgi apparatus | 2.4.1.62 | B3GNT2 | 12855703
UDP-GlcNac:Betagal Beta-1, 3-N-Acetylglucosaminyltransferase 3, Golgi Apparatus | Uridine-5'-Diphosphate-D-Galactose + N-Acetyl-D-Glucosaminyl-1,3-Beta-D-Galactosyl-1,4-N-Acetyl-Beta-D-Glucosaminyl-1,3-Beta-D-Galactosyl-1,4-Beta-D-Glucosylceramide → H+ + Uridine Diphosphate + Nlc6Cer | Golgi apparatus | - | B3GNT3 | 10072769
UDP-GlcNac:Betagal Beta-1, 3-N-Acetylglucosaminyltransferase 1 | Uridine-5'-Diphosphate-N-Acetyl-Alpha-D-Glucosamine + Nlc6Cer → H+ + Uridine Diphosphate + Nlc7Cer | Golgi apparatus | 2.4.1.62 | B3GNT2 or B3GNT2 | 12855703
UDP-GlcNac:Betagal Beta-1, 3-N-Acetylglucosaminyltransferase 3, Golgi Apparatus | Uridine-5'-Diphosphate-D-Galactose + Nlc7Cer → H+ + Uridine Diphosphate + Nlc8Cer | Golgi apparatus | - | B3GNT3 | 10072769
Alpha- (1, 3)-Fucosyltransferase | Nlc8Cer + Guanosine-5'-Diphosphate-L-Fucose → H+ + GDP + (Gal)4 (Glc)1 (GlcNac)3 (LFuc)1 (Cer)1 | Golgi apparatus | 2.4.1.152 | FUT9 | 10386598
Alpha- (1, 3)-Fucosyltransferase | Guanosine-5'-Diphosphate-L-Fucose + (Gal)4 (Glc)1 (GlcNac)3 (LFuc)1 (Cer)1 → H+ + GDP + (Gal)4 (Glc)1 (GlcNac)3 (LFuc)2 (Cer)1 | Golgi apparatus | 2.4.1.152 | FUT9 | 10386598
Alpha- (1, 3)-Fucosyltransferase | Guanosine-5'-Diphosphate-L-Fucose + (Gal)4 (Glc)1 (GlcNac)3 (LFuc)2 (Cer)1 → H+ + GDP + (Gal)4 (Glc)1 (GlcNac)3 (LFuc)3 (Cer)1 | Golgi apparatus | 2.4.1.152 | FUT9 | 10386598
Galactoside 2-Alpha-L-Fucosyltransferase 1 | Nlc6Cer + Guanosine-5'-Diphosphate-L-Fucose → H+ + Vi2Fuc-Nlc6 + GDP | Golgi apparatus | 2.4.1.69 | FUT1 | 2118655
Abo Blood Group (Transferase A, Alpha 1-3-N-Acetylgalactosaminyltransferase | Uridine-5'-Diphosphate-N-Acetyl-D-Galactosamine + Vi2Fuc-Nlc6 → H+ + Uridine Diphosphate + (Gal)3 (GalNac)1 (Glc)1 (GlcNac)2 (LFuc)1 (Cer)1 | Golgi apparatus | - | ABO | 11421346, 12198488, 2121736
UDP-GlcNac:Betagal Beta-1, 3-N-Acetylglucosaminyltransferase 3, Golgi Apparatus | Uridine-5'-Diphosphate-D-Galactose + (Gal)3 (GalNac)1 (Glc)1 (GlcNac)2 (LFuc)1 (Cer)1 → H+ + Uridine Diphosphate + (Gal)4 (GalNac)1 (Glc)1 (GlcNac)2 (LFuc)1 (Cer)1 | Golgi apparatus | - | B3GNT3 | 10072769
Galactoside 2-Alpha-L-Fucosyltransferase 1 | (Gal)4 (GalNac)1 (Glc)1 (GlcNac)2 (LFuc)1 (Cer)1 + Guanosine-5'-Diphosphate-L-Fucose → H+ + (Gal)4 (GalNac)1 (Glc)1 (GlcNac)2 (LFuc)2 (Cer)1 + GDP | Golgi apparatus | 2.4.1.69 | FUT1 | 2118655
Abo Blood Group (Transferase A, Alpha 1-3-N-Acetylgalactosaminyltransferase | Uridine-5'-Diphosphate-N-Acetyl-D-Galactosamine + (Gal)4 (GalNac)1 (Glc)1 (GlcNac)2 (LFuc)2 (Cer)1 → H+ + Uridine Diphosphate + Type Iiiab | Golgi apparatus | - | ABO | 11421346, 12198488, 2121736
Abo Blood Group (Transferase A, Alpha 1-3-N-Acetylgalactosaminyltransferase | Uridine-5'-Diphosphate-D-Galactose + Vi2Fuc-Nlc6 → H+ + Uridine Diphosphate + (Gal)4 (Glc)1 (GlcNac)2 (LFuc)1 (Cer)1 | Golgi apparatus | - | ABO | 11421346, 12198488, 2121736
Alpha- (1, 3)-Fucosyltransferase | Vi2Fuc-Nlc6 + Guanosine-5'-Diphosphate-L-Fucose → H+ + GDP + (Gal)3 (Glc)1 (GlcNac)2 (LFuc)2 (Cer)1 | Golgi apparatus | 2.4.1.152 | FUT9 | 10386598
Alpha- (1, 3)-Fucosyltransferase | Guanosine-5'-Diphosphate-L-Fucose + (Gal)3 (Glc)1 (GlcNac)2 (LFuc)2 (Cer)1 → H+ + GDP + (Gal)3 (Glc)1 (GlcNac)2 (LFuc)3 (Cer)1 | Golgi apparatus | 2.4.1.152 | FUT9 | 10386598
Alpha- (1, 3)-Fucosyltransferase | Nlc6Cer + Guanosine-5'-Diphosphate-L-Fucose → H+ + GDP + V3Fuc-Nlc6Cer | Golgi apparatus | 2.4.1.152 | FUT9 | 10386598
Alpha- (1, 3)-Fucosyltransferase | Guanosine-5'-Diphosphate-L-Fucose + V3Fuc-Nlc6Cer → H+ + GDP + V3Fuc,Iii3Fuc-Nlc6Cer | Golgi apparatus | 2.4.1.152 | FUT9 | 10386598
Alpha- (1, 3)-Fucosyltransferase | Nlc6Cer + Guanosine-5'-Diphosphate-L-Fucose → H+ + GDP + Iii3Fuc-Nlc6Cer | Golgi apparatus | 2.4.1.152 | FUT9 | 10386598
N-Acetyllactosaminide Beta-1, 6-N-Acetylglucosaminyl-Transferase | Uridine-5'-Diphosphate-N-Acetyl-Alpha-D-Glucosamine + Nlc6Cer → H+ + Uridine Diphosphate + (Gal)3 (Glc)1 (Glcnac)3 (Cer)1 | Golgi apparatus | 2.4.1.150 | GCNT2 | 15161861, 8449405
UDP-GlcNac:Betagal Beta-1, 3-N-Acetylglucosaminyltransferase 3, Golgi Apparatus | Uridine-5'-Diphosphate-D-Galactose + (Gal)3 (Glc)1 (Glcnac)3 (Cer)1 → H+ + Uridine Diphosphate + I-Antigen | Golgi apparatus | - | B3GNT3 | 10072769
Galactoside 2-Alpha-L-Fucosyltransferase 1 | I-Antigen + 2 Guanosine-5'-Diphosphate-L-Fucose → 2 H+ + (Gal)4 (Glc)1 (GlcNac)3 (LFuc)2 (Cer)1 + 2 GDP | Golgi apparatus | 2.4.1.69 | FUT1 | 2118655
Abo Blood Group (Transferase A, Alpha 1-3-N-Acetylgalactosaminyltransferase | 2 Uridine-5'-Diphosphate-D-Galactose + (Gal)4 (Glc)1 (GlcNac)3 (LFuc)2 (Cer)1 → 2 H+ + 2 Uridine Diphosphate + (Gal)6 (Glc)1 (GlcNac)3 (LFuc)2 (Cer)1 | Golgi apparatus | - | ABO | 11421346, 12198488, 2121736
Type 2 Lactosamine Alpha-2, 3-Sialyltransferase | Nlc6Cer + Cytidine-5'-Monophosphate-N-Acetyl-Beta-Neuraminate → H+ + Vi3Neuac-Nlc6Cer + Cytidine 5'-Monophosphate | Golgi apparatus | 2.6.1.44 | ST3GAL6 | 10206952
Galactoside 2-Alpha-L-Fucosyltransferase 1 | Lactoneotetraosylceramide + Guanosine-5'-Diphosphate-L-Fucose → H+ + Type Iih Glycolipid + GDP | Golgi apparatus | 2.4.1.69 | FUT1 | 2118655
Abo Blood Group (Transferase A, Alpha 1-3-N-Acetylgalactosaminyltransferase | Uridine-5'-Diphosphate-D-Galactose + Type Iih Glycolipid → H+ + Uridine Diphosphate + (Gal)3 (Glc)1 (GlcNac)1 (LFuc)1 (Cer)1 | Golgi apparatus | - | ABO | 11421346, 12198488, 2121736
Abo Blood Group (Transferase A, Alpha 1-3-N-Acetylgalactosaminyltransferase | Uridine-5'-Diphosphate-N-Acetyl-D-Galactosamine + Type Iih Glycolipid → H+ + Uridine Diphosphate + (Gal)2 (GalNac)1 (Glc)1 (GlcNac)1 (LFuc)1 (Cer)1 | Golgi apparatus | - | ABO | 11421346, 12198488, 2121736
UDP-GlcNac:Betagal Beta-1, 3-N-Acetylglucosaminyltransferase 3, Golgi Apparatus | Uridine-5'-Diphosphate-D-Galactose + (Gal)2 (GalNac)1 (Glc)1 (GlcNac)1 (LFuc)1 (Cer)1 → H+ + Uridine Diphosphate + (Gal)3 (GalNac)1 (Glc)1 (GlcNac)1 (LFuc)1 (Cer)1 | Golgi apparatus | 2.4.1.86 | B3GNT3 | 10072769
Galactoside 2-Alpha-L-Fucosyltransferase 1 | (Gal)3 (GalNac)1 (Glc)1 (GlcNac)1 (LFuc)1 (Cer)1 + Guanosine-5'-Diphosphate-L-Fucose → H+ + Type Iiih Glycolipid + GDP | Golgi apparatus | 2.4.1.69 | FUT1 | 2118655
Abo Blood Group (Transferase A, Alpha 1-3-N-Acetylgalactosaminyltransferase | Uridine-5'-Diphosphate-N-Acetyl-D-Galactosamine + Type Iiih Glycolipid → H+ + Uridine Diphosphate + Type Iiia Glycolipid | Golgi apparatus | - | ABO | 11421346, 12198488, 2121736
Alpha- (1, 3)-Fucosyltransferase | Type Iih Glycolipid + Guanosine-5'-Diphosphate-L-Fucose → H+ + GDP + Ley Glycolipid | Golgi apparatus | 2.4.1.152 | FUT9 | 10386598
HMR 8287 | Type Iih Glycolipid + Guanosine-5'-Diphosphate-L-Fucose → GDP + Lea Glycolipid | Golgi apparatus | 2.4.1.- | FUT9 | -
Alpha- (1, 3)-Fucosyltransferase | Lactoneotetraosylceramide + Guanosine-5'-Diphosphate-L-Fucose → H+ + GDP + Lacto-N-Fucopentaosyl Iii Ceramide | Golgi apparatus | 2.4.1.152 | FUT9 | 10386598
Type 2 Lactosamine Alpha-2, 3-Sialyltransferase | Lactoneotetraosylceramide + Cytidine-5'-Monophosphate-N-Acetyl-Beta-Neuraminate → H+ + Cytidine 5'-Monophosphate + Alpha-N-Acetylneuraminyl-2,3-Beta-D-Galactosyl-1,4-N-Acetyl-Beta-D-Glucosaminyl-1,3-Beta-D-Galactosyl-1,4-D-Glucosylceramide | Golgi apparatus | 2.4.99.10 | ST3GAL6 | 10206952
Alpha- (1, 3)-Fucosyltransferase | Guanosine-5'-Diphosphate-L-Fucose + Alpha-N-Acetylneuraminyl-2,3-Beta-D-Galactosyl-1,4-N-Acetyl-Beta-D-Glucosaminyl-1,3-Beta-D-Galactosyl-1,4-D-Glucosylceramide → H+ + GDP + Iv3-A-Neuac,Iii3-A-Fuc-Nlc4Cer | Golgi apparatus | 2.4.1.152 | FUT9 | 10386598
Alpha-2, 8-Sialyltransferase 8E | Cytidine-5'-Monophosphate-N-Acetyl-Beta-Neuraminate + Alpha-N-Acetylneuraminyl-2,3-Beta-D-Galactosyl-1,4-N-Acetyl-Beta-D-Glucosaminyl-1,3-Beta-D-Galactosyl-1,4-D-Glucosylceramide → H+ + 3',8'-LD1 + Cytidine 5'-Monophosphate | Golgi apparatus | 2.4.99.8 | ST8SIA5 | 9199191

Subsystem: Blood group synthesis